MNXR159089: reaction in the MetaNetX namespace

Reaction: Tetradecanoyl-ACP + KDO2-(lauroyl)-lipid4 = alpha-Kdo-(2->4)-alpha-Kdo-(2->6)-lipid IVA (E. coli) + acyl carrier protein
Not balanced or not checked.
Compounds:
- Tetradecanoyl-ACP (MNXM1094278; biggM:tetacp)
- KDO2-(lauroyl)-lipid4 (MNXM147491; biggM:laur_kdo2lipid4)
- alpha-Kdo-(2->4)-alpha-Kdo-(2->6)-lipid IVA (E. coli) (MNXM1104740; chebi:60365), C84H148N2O37P2, charge -6, SMILES CCCCCCCCCCC[C@@H](O)CC(=O)N[C@H]1[C@H](OC[C@H]2O[C@H](OP(=O)([O-])[O-])[C@H](NC(=O)C[C@H](O)CCCCCCCCCCC)[C@@H](OC(=O)C[C@H](O)CCCCCCCCCCC)[C@@H]2O)O[C@H](CO[C@]2(C(=O)[O-])C[C@@H](O[C@]3(C(=O)[O-])C[C@@H](O)[C@@H](O)[C@@H]([C@H](O)CO)O3)[C@@H](O)[C@@H]([C@H](O)CO)O2)[C@@H](OP(=O)([O-])[O-])[C@@H]1OC(=O)C[C@H](O)CCCCCCCCCCC
- acyl carrier protein (named as in the source reaction)

The same reaction in each source database:
- BiGG LAULKD: Acyl carrier protein + KDO(2)-lipid IV(A) = KDO2-(lauroyl)-lipid4 + Tetradecanoyl-ACP
